# Cefsulodin (INN)
KEGG drug D07653

[Properties]
* Formula: C22H20N4O8S2
* Exact mass: 532.0723
* Mol weight: 532.55

[Efficacy]
* Antibacterial, Cell wall biosynthesis inhibitor

[Targets]
* penicillin binding protein

[Pathways of the targets]
* Peptidoglycan biosynthesis (ko00550)

[Class]
* Antibacterial
* DG01710  beta-Lactam antibiotic
* DG01714  Cephalosporin skeleton group
* DG01488  Cephem
* DG01776  Third-generation cephalosporin

[Classification]
* Anatomical Therapeutic Chemical (ATC) classification > J ANTIINFECTIVES FOR SYSTEMIC USE > J01 ANTIBACTERIALS FOR SYSTEMIC USE > J01D OTHER BETA-LACTAM ANTIBACTERIALS > J01DD Third-generation cephalosporins > J01DD03 Cefsulodin
* Drug groups > Antibacterial > DG01710  beta-Lactam antibiotic > DG01714  Cephalosporin skeleton group > DG01488  Cephem > DG00572  Cefsulodin
* Drug groups > Antibacterial > DG01776  Third-generation cephalosporin > DG00572  Cefsulodin
* Antimicrobials > Antibacterials > Cell wall biosynthesis inhibitor, beta-lactam > Third-generation cephalosporin

[Comment]
* Same as: C11253
* ATC code: J01DD03
* Chemical structure group: DG00572

[Cross-references]
* CAS: 62587-73-9
* PubChem: 51091957
* ChEBI: 3507
* LigandBox: D07653
